EC 1.1.1.310: (S)-sulfolactate dehydrogenase (BRENDA)
Reaction: (2S)-3-sulfolactate + NAD+ = 3-sulfopyruvate + NADH + H+
Class: Oxidoreductases > Acting on the CH-OH group of donors > With NAD+ or NADP+ as acceptor
Synonyms: (S)-sulfolactate oxidoreductase, SlcC
KEGG pathways: Cysteine and methionine metabolism
MetaCyc pathways: sulfolactate degradation I

Protein:
- Chromohalobacter salexigens, Chromohalobacter salexigens DSM 3043 [Denger 2010]

Substrates and products:
- neither pyruvate, oxaloacetate, (S)-3-phosphoglycerate, (R)-malate, (R)-lactate, (S)-malate or (S)-lactate is a substrate; Chromohalobacter salexigens, Chromohalobacter salexigens DSM 3043 [Denger 2010]
- (2S)-3-sulfolactate + NAD+ <=> 3-sulfopyruvate + NADH + H+ (the specific activity is only about 5% of that in the reverse direction); Chromohalobacter salexigens, Chromohalobacter salexigens DSM 3043 [Denger 2010]
- 3-sulfopyruvate + NADH + H+ <=> (2S)-3-sulfolactate + NAD+; Chromohalobacter salexigens, Chromohalobacter salexigens DSM 3043 [Denger 2010]

Inhibitors (-):
- SlcC is not inhibited by pyruvate or oxaloacetate (5 mM), (S)-3-phosphoglycerate, (R)-malate, (R)-lactate, (S)-malate or (S)-lactate; Chromohalobacter salexigens [Denger 2010]

KM:
- 0.05 mM for NADH (apparent value, in 25 mM Tris buffer, pH 9.0 and 25°C); Chromohalobacter salexigens [Denger 2010]
- 0.14 mM for 3-sulfopyruvate (apparent value, in 25 mM Tris buffer, pH 9.0 and 25°C); Chromohalobacter salexigens [Denger 2010]
- 2 mM for NAD+ (apparent value, in 25 mM Tris buffer, pH 9.0 and 25°C); Chromohalobacter salexigens [Denger 2010]
- 7 mM for (2S)-3-sulfolactate (apparent value, in 25 mM Tris buffer, pH 9.0 and 25°C); Chromohalobacter salexigens [Denger 2010]

Specific activity:
- 0.2 µmol/min/mg (crude extracts of acetate-grown cells, using 3-sulfopyruvate as substrate, at pH 9.0 and 25°C); Chromohalobacter salexigens [Denger 2010]
- 675 µmol/min/mg (enzyme from sulfolactate-grown cells after 91fold purification, using 3-sulfopyruvate as substrate, at pH 9.0 and 25°C); Chromohalobacter salexigens [Denger 2010]
- 7.4 µmol/min/mg (crude extracts of sulfolactate-grown cells, using 3-sulfopyruvate as substrate, at pH 9.0 and 25°C); Chromohalobacter salexigens [Denger 2010]

Source tissue:
- culture condition:acetate-grown cell; Chromohalobacter salexigens [Denger 2010]
- culture condition:sulfolactate-grown cell; Chromohalobacter salexigens [Denger 2010]

Subunits:
- homodimer (2 * 34000, SDS-PAGE); Chromohalobacter salexigens [Denger 2010]

Molecular weight:
- 34000 Da (2 * 34000, SDS-PAGE); Chromohalobacter salexigens [Denger 2010]
- 61000 Da (native enzyme, gel filtration); Chromohalobacter salexigens [Denger 2010]

Thermal stability:
- 4 °C (at 4°C, SlcC remains stable for several weeks and can be frozen and thawed without loss of activity); Chromohalobacter salexigens [Denger 2010]

Stability:
- at 4°C, SlcC remains stable for several weeks and can be frozen and thawed without loss of activity; Chromohalobacter salexigens [Denger 2010]

Purification:
- ammonium sulfate precipitation, Mono Q column chromatography, phenyl Superose gel filtration, Superose 12 gel filtration; Chromohalobacter salexigens [Denger 2010]

Names used:
- (S)-sulfolactate oxidoreductase; Chromohalobacter salexigens [Denger 2010]
- SlcC; Chromohalobacter salexigens [Denger 2010]

References:
[Denger 2010] Denger, K.; Cook, A.M. Racemase activity effected by two dehydrogenases in sulfolactate degradation by Chromohalobacter salexigens: purification of (S)-sulfolactate dehydrogenase (2010), Microbiology, 156, 967-974.